Reaction: asparagine + diphosphate + AMP + L-glutamate = aspartic acid + L-glutamine + ATP
Not balanced or not checked.
Compounds:
- asparagine (MNXM1107820; chebi:22653), C4H8N2O3, charge 0, SMILES NC(=O)CC(N)C(=O)O
- diphosphate (MNXM11; chebi:33019), HO7P2, charge -3, SMILES [H]OP(=O)([O-])OP(=O)([O-])[O-]
- AMP (MNXM728294; chebi:456215), C10H12N5O7P, charge -2, SMILES NC1=NC=NC2=C1N=CN2[C@@H]1O[C@H](COP(=O)([O-])[O-])[C@@H](O)[C@H]1O
- L-glutamate (MNXM741173; chebi:29985), C5H8NO4, charge -1, SMILES [NH3+][C@@H](CCC(=O)[O-])C(=O)[O-]
- aspartic acid (MNXM1364495; chebi:22660), C4H7NO4, charge 0, SMILES NC(CC(=O)O)C(=O)O
- L-glutamine (MNXM37; chebi:58359), C5H10N2O3, charge 0, SMILES NC(=O)CC[C@H]([NH3+])C(=O)[O-]
- ATP (MNXM3; chebi:30616), C10H12N5O13P3, charge -4, SMILES NC1=NC=NC2=C1N=CN2[C@@H]1O[C@H](COP(=O)([O-])OP(=O)([O-])OP(=O)([O-])[O-])[C@@H](O)[C@H]1O

The same reaction in each source database:
- ModelSEED: ATP + Glutamine + Aspartate = PPi + AMP + L-Glutamate + Asparagine

Names: Asparagine Synthase (Glu Hydrolysing); JM_Cre_278; asparagine synthase (glutamine-hydrolyzing)
EC numbers: 6.3.5.4 (asparagine synthase (glutamine-hydrolyzing))
Source identifiers: ModelSEED rxn33951
MetaNetX MNXR192403
